Organism: Chloroflexus aggregans (strain MD-66 / DSM 9485)

Member: Cyclic pyranopterin monophosphate synthase, gene moaC (Cagg_2842), UniProt B8G5X1, EC 4.6.1.17
  (8S)-3',8-cyclo-7,8-dihydroguanosine 5'-triphosphate = cyclic pyranopterin phosphate + diphosphate [RHEA:49580]
  Evidence for the pathway: by sequence model

Pathway: molybdopterin biosynthesis (cofactor biosynthesis) in Chloroflexus aggregans (strain MD-66 / DSM 9485).
